Chlorodibromomethane
KEGG compound C14692
Also called: Dibromochloromethane

[Properties]
* Formula: CHBr2Cl
* Exact mass: 205.8134
* Mol weight: 208.28

[Cross-references]
* CAS: 124-48-1
* PubChem: 17395691
* ChEBI: 34627
* NIKKAJI: J2.506B
